Organism: Homo sapiens
Source: DisGeNet, disease

Members (3):
1. CFC1, GDF1, YES1

Category: Double Outlet Right Ventricle, Noncommitted VSD